Regulon: IXR1 regulon (part 1 of 3)
Species: Saccharomyces cerevisiae S288c
Database: YEASTRACT+
Systematic name: YKL032C
Product: DNA-binding transcription repressor IXR1
Targets: 4944 genes: 125 with DNA binding evidence, 4913 with expression evidence, 94 with both
Sign: positive means that the factor raises the gene's expression

EMSA (direct evidence; Bourdineaud 2000, PMID 11115121). Strain S288c. Genes bound (1):
SRP1

Chip-on-chip (direct evidence; Harbison 2004, PMID 15343339). Strain S288c. Condition: YPD medium; mid-log phase. Genes bound (28):
YAL064W, MPH2, TVP23, APT2, YDR442W, TRS31, RPI1, AIM25, MPH3, MMO1, YKR075C, SDH2, RIX7, IRC19, DPH6, SEC10, RPS31, YLR287C, MMT1, TIF11, AHC1, YOR024W, HST3, NAT5, SFG1,
RPL23A, YBL029W, DSF2

EMSA (direct evidence; Castro-Prego 2009, PMID 19807692). Strain S288c. Condition: Hypoxia. Genes bound (1):
IXR1

ChIP (direct evidence; Castro-Prego 2009, PMID 19807692). Strain S288c. Condition: YPD medium; mid-log phase. Genes bound (1):
IXR1

ChIP (direct evidence; Castro-Prego 2009, PMID 19807692). Strain S288c. Condition: Hypoxia. Genes bound (1):
ROX1

EMSA (direct evidence; Castro-Prego 2010, PMID 20345897). Strain BY4741. Condition: Ixr1p binds to sequences extending from -534 to -509, -526 to -516,  and from -497 to -450 (P497-450) of the HEM13 promoter, at 0. and room temperature. Genes bound (1):
HEM13

ChIP (direct evidence; Castro-Prego 2010, PMID 20345897). Strain Z1580. Condition: Cells grown under aerobic or hypoxic conditions. Genes bound (2):
HEM13, TIR1

ChIP (direct evidence; Tsaponina 2011, PMID 21573136). Strain S288c. Condition: exposure to 4-NQO. Genes bound (1):
RNR1

ChIP (direct evidence; Tsaponina 2011, PMID 21573136). Strain S288c. Condition: YPD medium; mid-log phase. Genes bound (2):
ACT1, DSF2

ChIP (direct evidence; Liu 2013, PMID 22703342). Strain S288c. Condition: anoxia. Genes bound (1):
COX5B

ChIP (direct evidence; Liu 2013, PMID 22703342). Strain S288c. Condition: H2O2 treatment. Genes bound (1):
COX5B

Chip-on-chip (direct evidence; Lee 2002, PMID 12399584). Strain S288c. Condition: YPD medium; mid-log phase. Genes bound (77):
TDA8, APD1, FEN2, COS7, YDR029W, YDR042C, TVP23, SSS1, ARX1, RAD34, YDR426C, APT2, RPL27B, HAT2, VAB2, YER010C, CAK1, UBP6, CDC55, ARO5, YGR026W, TEL2, SPT6, RBG2, SOL4,
SCW4, RPL14B, HXT5, LAM1, RPI1, EPS1, IMA5, YJL022W, AIM25, RPS5, MPH3, MRP49, DHR2, BLI1, PRI2, TUL1, TOF2, GCN3, YKR075C, SDH2, RIX7, NOC3, PUS5, SEC10, FAR10,
YLR287C, STE11, ECM5, TIF11, SCS7, LSM7, HXT11, PHO80, AHC1, RSB1, YOR050C, TUM1, TMA16, YOR314W, ARR2, RPL23A, PET9, POP8, DSF2, FLR1, SNR14, SNR13, SNR6, YNCL0008W, YNCK0012C,
YNCJ0019C, YNCM0022C

Chip-on-chip (direct evidence; Workman 2006, PMID 16709784). Strain S288c. Genes bound (39):
RSA4, GCV1, ARX1, STE5, APT2, PHM8, HOM3, PIC2, RNR1, SER3, YER158C, GSY1, UGA1, YGR079W, TDA10, HXT5, LYS1, PHD1, YKR075C, ECM4, SDH2, GSY2, HMG1, ISF1, ADH3,
MMT1, NAT5, SPS4, SFG1, OYE3, PRM4, RPL23A, YBL055C, TOD6, YBL029C-A, YBL029W, UTP20, DSF2, FLR1

lacZ - wt vs TF mutant (indirect evidence; Bourdineaud 2000, PMID 11115121). Strain S288c. Condition: YPD medium; mid-log phase. Genes negatively regulated (1):
TIR1

Northern blot - wt vs TF mutant (indirect evidence; Castro-Prego 2010, PMID 20345897). Strain BY4741 and W303. Condition: wt vs DELTAixr1: under aerobic conditions. Genes negatively regulated (1):
HEM13

Northern blot - wt vs TF mutant (indirect evidence; Castro-Prego 2010, PMID 20345897). Strain BY4741 and W303. Condition: wt vs DELTAixr1: under hypoxic conditions. Genes positively regulated (1):
HEM13

alpha-galactosidase - wt vs TF mutant (indirect evidence; Castro-Prego 2010, PMID 20345897). Strain BY4741. Condition: wt vs DELTAixr1 cells expressing the HEM13 promoter region P421-179 fused to the reporter gene MEL1 under hypoxic conditions. Genes negatively regulated (1):
HEM13

alpha-galactosidase - wt vs TF mutant (indirect evidence; Castro-Prego 2010, PMID 20345897). Strain BY4741. Condition: wt vs DELTAixr1 cells expressing the HEM13 promoter region P577-419 fused to the reporter gene MEL1 under hypoxic conditions. Genes positively regulated (1):
HEM13

Microarray analysis - wt vs TF mutant (indirect evidence; Reimand 2010, PMID 20385592). Strain S288c. Condition: YPD medium; mid-log phase. Genes negatively regulated (2):
TVS1, APE2

Microarray analysis - wt vs TF mutant (indirect evidence; Reimand 2010, PMID 20385592). Strain S288c. Condition: YPD medium; mid-log phase. Genes positively regulated (5):
YML094C-A, YMR158W-B, YDR034C-D, YGR161C-D, YDR210C-D

RT-PCR - wt vs TF mutant (indirect evidence; Tsaponina 2011, PMID 21573136). Strain S288c. Condition: YPD medium; mid-log phase. Genes negatively regulated (2):
RNR4, RNR3

Western blot - wt vs TF mutant (indirect evidence; Tsaponina 2011, PMID 21573136). Strain S288c. Condition: exposure to 4-NQO. Genes positively regulated (1):
SLM1

Microarray analysis - wt vs TF mutant (indirect evidence; Vizoso-Vázquez 2012, PMID 22189861). Strain S288c. Condition: shift from aerobic to hypoxic growth. Genes negatively regulated (6):
MRPL36, PSA1, RNR4, SBP1, DSE2, PEP4

Microarray analysis - wt vs TF mutant (indirect evidence; Vizoso-Vázquez 2012, PMID 22189861). Strain S288c. Condition: Normoxia. Genes positively regulated (19):
YCR013C, NUP84, HXT3, FZF1, DYS1, ILV3, UTH1, ILV5, REH1, PEX12, HEF3, HPF1, NOP12, DED1, RRS1, FIT3, EFB1, YAR068W, TDH1

RT-PCR - wt vs TF mutant (indirect evidence; Liu 2013, PMID 22703342). Strain S288c. Condition: exponential phase. Genes positively regulated (1):
HEM13

Western blot - wt vs TF mutant (indirect evidence; Tsaponina 2013, PMID 24049076). Strain S288c. Condition: YPD. Genes negatively regulated (2):
RNR4, RNR3

RT-PCR - wt vs TF mutant (indirect evidence; Vizoso-Vázquez 2017, PMID 27871851). Strain W303. Condition: Hypoxic conditions. Genes positively regulated (1):
HEM13

Microarray analysis - wt vs TF mutant (indirect evidence; Vizoso-Vázquez 2018, PMID 29449612). Strain W303. Condition: SD medium, 30.C, OD600nm=0.6; 600 micromolar cisplatin. Genes positively regulated (1):
HTA2

RT-PCR - wt vs TF mutant (indirect evidence; PMID 39899527). Strain W303. Condition: YPD medium. Genes negatively regulated (2):
CLB1, CLB2

Northern blot - wt vs TF mutant (indirect evidence; Lambert 1994, PMID 8041793). Strain S288c. Condition: YPD medium; mid-log phase. Genes negatively regulated (1):
COX5B

Microarray analysis - WT vs TF Deletion (indirect evidence; Reimand 2010, PMID 20385592). Strain BY4741; S288C; R1158. Condition: Standard YPD conditions Dataset ewxtracted from The Longhorn Array Database (LAD). Transcription factor gene deletion. Genes positively regulated (247):
OPY1, RPS9B, ATG12, GPX2, YPT10, TSC10, CTP1, PHO89, MRC1, YCR018C-A, MAK32, YCR050C, ADY3, HEM3, GLT1, YDL038C, BSC1, PUS9, NOP1, YDR034C-A, KIN1, MTC5, CBS2, YDR209C, CPP2,
YDR222W, HTA1, ADK1, YDR239C, BUD26, PHM6, YDR340W, HXT3, MOR1, MFA1, SNM1, PHO8, HAT2, UTR2, RIP1, GEA2, GTT3, SMB1, RNR1, AST2, YER138W-A, RPL22B, GYP8, STE2, ZRT1,
THG1, TIM21, RRP46, NOP7, SRB5, VMA21, YGR117C, YGR122C-A, YHB1, MIC26, BUD32, GOS1, GPA1, SOD2, HXT1, HXT5, SPL2, YHR145C, PPX1, YHR214W-A, PHO12, QDR2, POR2, EFM4, YIL060W,
YIL059C, GSH1, MRX12, YJR015W, RBH2, JHD2, HMS2, ADD66, FAT3, IXR1, YKR075C, COF1, MLO50, PET309, YLR152C, YLR177W, EST1, GPN3, HAP1, SEC22, EXG1, YLR334C, GAS2, YLR345W, DIC1,
YLR349W, MRPL4, GIM5, YML003W, PLB2, SOK2, SUB1, YMR046W-A, RPS16A, YMR158C-A, CLN1, DML1, RSN1, YMR321C, PAU19, PHA2, RPA49, AAH1, RPC19, PHO23, VAC7, BUD17, MRX15, YOL166C, BDS1,
DCP1, CDC33, YOL134C, ZEO1, YOL106W, WSC3, NDJ1, RFC4, YOL014W, YOL013W-A, CKB2, UFE1, RKI1, RTC5, ELG1, YOR146W, SPP2, HEM15, GAC1, DCI1, PEX27, DSC3, WTM2, KIN4, FSF1,
YOR283W, RDL2, RRG7, MCH5, TYE7, ATF1, SAM3, YPL245W, CUP9, PRM4, TFB2, FMP30, RLM1, RGL1, PDR12, SUR1, SSN3, SWI1, YPR002C-A, SUT2, ARO7, ROX1, SPE3, YPR123C, URN1,
MET16, NUT2, HDA3, SKI3, ERP2, EFB1, PHO11, YBL107W-A, AST1, UTP20, YBR012C, NRG2, YPR204W, YAR009C, YDR034C-C, YDR098C-A, YDR170W-A, YDR210C-C, YDR210W-A, YDR316W-A, YDR365W-B, YDR365W-A, LYS20, YER138C, YER137C-A,
YER159C-A, YGR038C-A, YAR010C, YGR027W-A, YGR161C-C, YIL080W, YJR027W, YJR028W, YJR026W, LYS21, YLR035C-A, YLR157C-A, YLR227W-A, YLR256W-A, YLR410W-A, YML040W, YMR045C, YNL284C-A, YNL054W-A, YOL103W-B, YOL103W-A, YOR142W-B, YOR142W-A, YOR192C-A, YOR343W-B,
YOR343W-A, YPL257W-A, YPL257W-B, YBL005W-A, YBR012W-A, YBL101W-A, YBR012W-B, YCL020W, YDR261W-A, YFL002W-B, YGR161W-A, YGR161W-B, YHR214C-B, YHR214C-C, YJR029W, YLR410W-B, YML045W-A, YMR046C, YMR050C, YMR051C, YOR192C-B, YPR158W-B

Microarray analysis - WT vs TF Deletion (indirect evidence; Reimand 2010, PMID 20385592). Strain BY4741; S288C; R1158. Condition: Standard YPD conditions Dataset ewxtracted from The Longhorn Array Database (LAD). Transcription factor gene deletion. Genes negatively regulated (254):
AGP2, ATG42, SSE2, OM14, VVS1, COS2, YCL042W, GLK1, ATG22, FRM2, AGP1, PHO87, ATG15, NPC2, GPM2, PST2, SED1, MSC2, GTB1, MTH1, YDR344C, ARO10, SNX41, IZH1, YDR544C,
CHO1, GPP2, PDA1, YRF1-2, YFL064C, LAM5, GAT1, HSP12, IES1, YFR006W, MET10, YFR035C, BNA6, RMR1, XRN1, AIM14, TOS8, SDS23, LEU1, YGR025W, CAX4, RME1, SCM4, YGR051C, CLB1,
TPO2, YGR139W, CRH1, YCH1, LSC2, SCW4, COS6, YHL049C, COS8, YHL026C, DUR3, DAP2, NCP1, CPR2, ARO9, NMD3, YHR210C, FLO5, YHR213W, YHR217C, YHR218W, IMA3, CSS1, SUC2, GUT2,
YIL141W, AXL2, ASG1, AVT7, TIR3, YIR043C, YIR044C, YJL225C, REE1, ELO1, YJL195C, SAP185, YMR1, HOM6, DAN4, THI11, UBA1, YKL177W, YKL153W, GPM1, APE1, MBR1, BUD2, MSN4, NUP120,
SFK1, PRI2, YKL031W, FPT1, YKR012C, PRY2, DBP7, GMH1, YKR040C, YKR041W, ECM4, FLO10, GEX2, YLL067C, YLL066C, PRP19, SMF3, EMA19, RAX2, YLR111W, YLR112W, YLR140W, YLR161W, CRR1, BNA5,
YLR232W, THI7, YLR278C, ECM38, ATG39, TMA10, SPO77, FKS1, ATG33, YLR374C, SKI2, YLR428C, CAR2, FMP27, YLR462W, YLR463C, YLR464W, YLR465C, YRF1-5, YML133C, COS3, MSC1, PML39, AIM33, TCB3,
HXT2, SEC59, SPO20, MSS1, RCH1, ARG80, AAC1, SEG1, VBA1, YMR090W, YMR122C, REC114, ERG29, GID8, YMR135W-A, GAT2, LDO16, DDR48, YMR173W-A, YMR194C-A, PRC1, ADH2, YMR315W, YMR326C, YNL338W,
YNL337W, COS1, SNZ2, THI12, MDJ2, YNL324W, WSC2, PRM1, ALG9, YGP1, MEP2, THO2, YNL115C, LEU4, AVT4, IDH1, CIT1, LRO1, BIO3, YNR066C, YNR077C, IMA2, HPF1, FRE7, MDH2,
MSN1, IZH4, LDS2, PFA4, IZH2, TIR4, AUS1, YOR062C, NRT1, YOR072W, TCB1, THI72, HER1, DSE3, YOR302W, CPA1, FAA1, KRE5, YOR338W, PYK2, PUT4, ALD4, YPL216W, MRN1, SVS1,
PEP4, GIP3, YPL136W, SSU1, ALD6, SGF11, MRX11, SKS1, HST2, LSP1, YPR012W, CMR3, YPR015C, GLN1, MEP3, GDH3, CLN3, YAR053W, YBL111C, YBL109W, FUI1, PET9, ALG14, PRY3, ICS3,
NET1, IRC8, MHP1, LOH1

Microarray analysis - WT vs TF Deletion (indirect evidence; Vizoso-Vázquez 2012, PMID 22189861). Strain BY4741. Condition: Grown in SC medium with defined amino acid supplements and 2% glucose at 30 °C, in Erlenmeyer flasks filled to 40% volume and shaken at 250 rpm. Cells incubated overnight in anaerobic jars with ergosterol and Tween 80 supplementation, 20 mg/L ergosterol and 0.5%, respectively. Transcription factor gene deletion in hypoxic condition. Genes negatively regulated (243):
SEO1, YBR096W, MUD1, TFC1, YBR138C, RPB5, SLI15, CDC28, ARL1, ECM31, MBA1, YBR206W, ERV15, AME1, YBR224W, ARC40, YBR242W, GPX2, MRPS5, MIC12, MRPL37, PAF1, DUG2, CTP1, SUL1,
GRX1, FUS1, FRM2, YCP4, NPP1, RRP43, MATALPHA2, CPR4, RSA4, HMRA2, SOR2, MFG1, PTP1, PRR2, RTN2, YDL186W, INH1, YDL163W, CMR1, CLB3, YDL144C, RDI1, KIN28, GET3, YDL096C,
RAM1, PEX19, RAD59, YDL057W, YDL026W, CDC7, YDL009C, ATG31, HEM12, TPI1, DET1, EMC10, PAA1, SHU2, SLU7, PDS1, MTQ2, ACL4, ARG82, RKM2, RAV2, HTA1, PEX10, DON1, RNH202,
SUR2, RAD34, MSN5, YDR340W, ARO10, DFM1, PPM1, RPS18A, YHP1, SNM1, PAC11, SLD5, SAM2, LPP1, GIN4, GLY1, YEF1, YEL023C, GIM4, NTF2, SRB4, MXR1, HMF1, VHR2, SWP82,
YPT1, YFL032W, YFL019C, MIC19, MET10, YFR035C, CDC26, BNA6, YGL262W, MTC3, YGL182C, TOS3, YGK1, MAD1, RNA15, YGR050C, VMA21, CAF130, CBF2, ECL1, MVB12, RAD2, YTA7, RPL14B, QCR10,
COX6, SAM35, RTC3, RPN10, FLX1, ARC15, NEO1, BAR1, MET28, INA22, YPS6, HXT8, SET4, GSH1, TAH11, CYC1, CDC11, EAF6, YJR128W, HIR3, MNN4, HSL1, BUD2, YKL053W, YKR033C,
MET1, AIM29, DAD2, MRPL20, VBA5, HSU1, ATG10, COX19, COX17, FYV7, SUL2, RRN5, DPH6, SAM1, YLR198C, IFH1, YLR235C, SEC22, CMG1, PIG1, YLR294C, YLR338W, CTK3, CAT2, NDC1,
YML018C, AIM34, CLU1, RSF1, SUB1, YMR103C, TPP1, ICY1, TRI1, ADG3, YMR245W, MRPL33, MDJ2, POP3, YNR068C, BDS1, PFK27, MSN1, HMI1, NGL1, TLG2, CKA2, YNG1, DIA2, OST3,
TCB1, PFY1, YOR131C, LSC1, WTM2, DGA1, RPN8, HRK1, PLP2, YOR366W, ATP15, BBP1, SAR1, CBP3, IPL1, RRD2, CWC27, SWI1, AIM45, TIP41, RPL43A, BRR1, UBA3, YPR078C, MRL1,
MRPL51, YPR127W, MSS18, RRP15, CYS3, TEL1, SKT5, ECM15, DSF2, IPP1, GRX7, OLA1, ATP3, FIG1, ZTA1, TRM7, SPT7, SDC25

Microarray analysis - WT vs TF Deletion (indirect evidence; Vizoso-Vázquez 2012, PMID 22189861). Strain BY4741. Condition: Grown in SC medium with defined amino acid supplements and 2% glucose at 30 °C, in Erlenmeyer flasks filled to 40% volume and shaken at 250 rpm. Cells shifted from aerobic to hypoxic conditions at OD600 0.8 by nitrogen bubbling for 3 hours. Transcription factor gene deletion in hypoxic condition. Genes negatively regulated (717):
YAL066W, PHO5, YBR113W, CBP6, HSL7, BMT2, ICS2, POP7, YBR178W, MED8, COS111, YBR206W, NGR1, YBR242W, TRS20, SHG1, HSM3, CHA1, STE50, YCL021W-A, NFS1, GBP2, RER1, MRPL32, SRD1,
YCR025C, ACL1, TAH1, TVS1, IMG2, RSA4, CSM1, CDC50, HMRA2, YCR097W-A, GIT1, YCR101C, PAU3, RDS1, YDL241W, MFG1, OST4, RBS1, YDL177C, FAP7, CDC9, YDL162C, DHH1, RGT2, SRF1,
ATG20, TRM3, POL3, SNU23, YDL096C, ASM4, YDL085C-A, BRE1, YDL071C, CBS1, SLC1, MRP10, PRP11, DBP10, MRX9, YDL026W, RTK1, NOP1, RCR2, VMS1, YOS9, MAK21, SHU2, PDC2, STN1,
TVP23, VTC5, ILT1, YDR095C, TMS1, TRS85, YDR109C, ECM18, RGP1, KGD2, CTH1, ENT5, SAC3, CWC15, VPS64, SPC19, YDR203W, EBS1, RAD9, SPR28, MFB1, YDR222W, COX20, PRP28, PEX5,
TRS23, CHL4, CTA1, RKM4, HEL2, PMP3, RRP45, MGP12, SRP101, DPL1, MHR1, ATP5, SSF2, YFT2, IRC3, FCF1, PAL1, ATP22, FRQ1, ARH1, ARO10, NKP1, DIT1, YDR413C, CYM1,
YDR444W, YDR467C, SNF1, MZM1, LCD1, HPA3, SIT1, NPR2, PCM1, SDD1, MAK10, AFG1, TCA17, GLY1, UTR4, YEL028W, YEA4, WBP1, NOP16, PAC2, PRP22, GAL83, HVG1, GLN3, SAP1,
PET117, FCY21, MOT2, RNR1, MRX1, AIM9, UTP7, AVT6, YER121W, RTR1, DDI1, UBP5, LSM5, UBP3, RAD4, ADK2, BRR2, RAD24, PUG1, THI5, FET5, CAF16, FRS2, YFL019C, IES1,
MSH4, SPB4, DEG1, LOC1, NIC96, IOC3, AIP5, CDC26, SAP155, ERJ5, CNN1, KGD4, RET2, ADH4, BRR6, SEC15, TAN1, OST5, MTC3, COG1, MDM34, SPT16, YGL204C, IME4, CDC55,
MND1, ATG1, XRN1, NUP49, ROK1, YIP5, MRF1, MRM2, CEG1, NAB2, YGL118C, CDC20, YGL109W, PAN2, LCL3, GUP1, SCY1, HSF1, ALG2, MRH4, YBP2, YGL052W, ALG13, VIR1, YGL024W,
ALK1, CUL3, PRP18, MCY1, YGR025W, CAX4, ORM1, YGR051C, LST7, COX18, GID10, YGR067C, YGR069W, ENV11, PRP38, PEX8, DRN1, NOP7, SRB5, VMA21, NUP57, YGR127W, SYF2, BTN2, MTR3,
TRS65, PUS6, SKI6, PMT6, PCT1, YCH1, ZPR1, GPI1, CRM1, CPD1, NOP19, YGR265W, HUA1, CAB4, MAL12, GOS1, AIM17, APM2, DUR3, ETP1, YAP3, LAG1, RPL14B, LEU5, NEM1,
YHR022C, MAS2, YHI9, RRF1, VMA22, RPP1, NOP10, PPE1, PTC7, YHR078W, LRP1, AHT1, UBA4, LSM12, EPT1, NDT80, WSS1, YHR139C-A, MRPL6, SPO12, LIN1, CDC23, DBP8, YHR180W, RGD3,
SSP1, AIM18, MNL1, YHR213W, YHR214W, BNR1, ESL1, ICE2, YIL067C, RNR3, NOT3, FAF1, URM1, INP51, PRI1, HXT9, YJL218W, YJL211C, YJL193W, SWE1, RPL17B, IDS2, LCB3, NIT2, UTP10,
APS3, CTK2, COX16, POL31, CAL4, RAV1, PET191, MLO127, POL32, TAH11, NTA1, EAF6, ACF4, STE18, GRR1, FIP1, AIM25, LIH1, EFM3, IPA1, YJR149W, TOR2, ASH1, STE3, SNU114,
GPM1, YKL118W, RRP14, AAN1, NUP100, MAK11, RAM2, SWD2, PUT3, YKR005C, ALY1, GLG1, YKR073C, BAS1, GPI13, SOF1, MMM1, SFI1, POM34, SPT8, PET309, EMP46, SRL2, ARP6, GEP5,
KIN2, CFT2, YLR122C, YLR124W, YLR126C, DCN1, USB1, NHA1, YLR140W, SMD3, YLR152C, YLR162W, YLR169W, NMT1, YKE2, TUB4, YLR232W, YLR236C, FAR10, ARV1, HSP60, YLR279W, MEC3, YLR294C, YHC1,
UBC12, IMH1, YLR311C, BUD6, YLR334C, YLR345W, CIS1, YLR366W, ROM2, NAM2, SKI2, SEI1, GAG1, VIP1, YLR415C, CDC73, CAR2, MRPL4, YLR456W, YLR460C, YML122C, YML119W, ATR1, TAF8, CTK3,
ZDS2, PML39, CUE4, RAD10, GIM5, AIM33, POB3, SMA2, TEM1, MFT1, GAL80, PRP39, RAD52, YOX1, UNG1, RAD33, SPT5, MRPL39, PLB2, SOK2, RSF1, HOF1, YET2, IOC4, NUP116,
FAR3, SEN15, AEP1, NAM7, PGM2, EUC1, YMR119W-A, ADE17, STO1, JLP2, GAT2, RIM11, NUP53, YMR155W, SPT21, CTL1, MGL2, EFR3, UBP8, TAF7, MTF1, RPS10B, TRI1, YMR253C, ROY1,
BUL1, ABZ2, YMR316C-B, AAD14, PEX6, FIG4, LEM3, EMW1, RFA2, STB1, YNL303W, MON2, RFC3, CAF40, WSC2, IST1, PDR17, RAD50, RPA49, CWC25, YNL235C, YNL234W, YNL226W, MGS1, IES2,
PEX17, YNL205C, SPS19, GCR2, YNL179C, RIA1, AAH1, NAM9, NRK1, NAF1, YAF9, RAS2, YNL089C, SNN1, EOS1, APJ1, RNH201, GCD10, ARP5, OCA2, BOP3, BDP1, YNL033W, SIW14, KTR5,
CRZ1, SAM50, ARK1, YNL018C, YNL013C, LST8, MRP7, PET8, RLP7, DOM34, PRP2, YNR014W, ATP23, YNR025C, SEC12, BUD17, CPR8, PPG1, ABZ1, SOL1, COQ2, TRM112, FPK1, MSO1, BRE5,
POP2, ESF2, YNR061C, YNR065C, YNR071C, YOL153C, SPT20, PSF3, CTR9, RTC1, MSB4, TPT1, YOL099C, TRM10, MSH2, YOL075C, APM4, MAM3, GPD2, YOL050C, RRT8, YOL037C, YOL029C, YOL024W, TAT2,
MDM12, COQ10, PHO80, DNL4, TSR3, AUS1, YOR015W, ERP4, AHC1, DFG16, HMS1, HIR2, CKB2, CUE5, RAT1, YOR050C, SGO1, CDC21, YOR082C, NUP1, INP53, CEX1, YOR121C, IAH1, YOR131C,
VPS17, ARP8, PDR5, MTR10, LAS17, YOR199W, GEP3, NOC2, KIN4, YOR238W, TRE2, PAC1, MOD5, FSH3, YOR289W, TIM18, BUD7, HSH49, LDB19, PDR10, RPA43, YOR342C, PYK2, MNE1, GDS1,
VTS1, YOR389W, ERR1, SAM4, CUB1, CLN2, YPL247C, RBD2, NSL1, PCL8, THI6, PUS1, SRP72, RKM1, PGC1, ETL1, TCO89, PET20, PPT2, POC4, GIP3, ODC1, YPL114W, INA17, MGR2,
PNG1, SEC62, RPS6A, YDC1, GPI2, GCR1, YTA6, YPL071C, HTC1, ALD6, MFM1, SSN3, YFS1, SVL3, SKS1, RMI1, AEP3, PDH1, YPR003C, CMR3, SDD4, SRO7, TAH18, YMC1, ISA2,
MED1, RDS3, LEC1, SNT309, CLB5, YLH47, SPN1, LOA1, NOC4, YPR146C, YPR148C, MRP2, BSP1, DPB2, BET2, HDA3, SPC72, YAL004W, BUD14, YAT1, SKT5, IAI11, SHE1, CDS1, YBR032W,
FIG1, MUM2, ECM2, ALG14, SLM4, SEC18, RFC5, TRL1, YJL086C, JEM1, AIM22, SNX4, ECM19, YLL017W, YIL080W, YCL022C, YLR434C

Microarray analysis - WT vs TF Deletion (indirect evidence; Vizoso-Vázquez 2012, PMID 22189861). Strain BY4741. Condition: Grown in SC medium with defined amino acid supplements and 2% glucose at 30 °C, in Erlenmeyer flasks filled to 40% volume and shaken at 250 rpm. Cells incubated overnight in anaerobic jars with ergosterol and Tween 80 supplementation, 20 mg/L ergosterol and 0.5%, respectively. Transcription factor gene deletion in hypoxic condition. Genes positively regulated (489):
YAL064W-B, YBR089W, YBR090C, PHO3, AIM3, ALG1, YBR113W, RAD16, YBR116C, TEF2, PTC4, TPS1, VMA2, ATG14, AGP2, CKS1, YBR137W, BMT2, SUP45, YBR144C, YSW1, TOS1, TYR1, PEX32, NPL4,
YBR178W, DTR1, MED8, TAF5, MCM7, COS111, NGR1, HPC2, PYC2, YBR232C, PRP5, AAG1, ERT1, RRT2, ENP1, HIS7, SPO23, SHM1, SLM6, EFM2, HSM3, UBX7, SSH1, YBR287W, SNF5,
VBA2, PHO89, MAL33, SPB1, SPS22, EMC1, MGR1, GLK1, HIS4, YCL023C, KCC4, DCC1, SGF29, ILV6, YCL002C, YCR001W, CIT2, POL4, CTO1, MAK31, HSP30, YCR022C, SYP1, PER1, BUD23,
RSC6, CTR86, TVS1, YCR064C, SSK22, ERS1, PTC6, TUP1, OCA4, RDS1, WHI4, CDC13, RRI1, HEM3, ACK1, AIT1, GLT1, CDC36, DMO2, YDL152W, LDB17, CRD1, SRF1, HEM25, YDL114W,
ATG20, YDL094C, NUR1, YDL086W, RXT3, CBS1, USO1, MCH1, YDL038C, BSC1, PRP9, YDL023C, YDL012C, TGL2, LCB2, DOS2, TPS2, DNF2, MRPL1, KIN1, INO2, VPS61, HMO1, UPS3, YDR187C,
NUP42, MSS116, PCF11, PRP42, YDR239C, SWM1, YDR262W, RRP45, GCN2, SSD1, HDA2, PRO1, PMT7, MCM21, SWA2, SWR1, HXT6, TFC6, ESF1, PHO92, YDR396W, GPI17, ADA2, UTP6, YDR455C,
PEX29, MZM1, YDR509W, AGE1, APA2, YDR535C, DSF1, NPP2, EDC3, MNN1, ZRG8, CEM1, ARG56, YER076C, YER084W, MET6, RTT105, SLX8, PMD1, MYG1, TOG1, ALR2, HXT10, BLM10, ATG18,
ULI1, ECO1, YFR056C, GUS1, YGL235W, SPO74, YGL159W, RCK1, ARO2, YGL118C, PYC1, RPT6, HOP2, STT3, ATE1, BIL2, PEX31, DPC29, MTL1, IMO32, YGR035C, NNF2, FHN1, YGR160W, XKS1,
TDA10, SLI1, YGR242W, YGR269W, YGR291C, ARN2, VMR1, SPO11, MCO14, MYO1, BRL1, NCP1, MTG2, ROF1, OYE2, YHR210C, YIL168W, NIT1, RRD1, ATG32, VHS2, QDR1, YIL102C, ICE2, YIL067C,
YIL054W, YIL032C, INP51, PAN1, GAT4, FLO11, YIR044C, YJL211C, ECM25, YJL182C, RBH1, KRE9, ERG20, CIS3, IRC9, YJL135W, YJL120W, PRM10, YJL028W, YJL027C, CCT8, TDH2, RAD26, YJR038C, YJR071W,
SFC1, YJR114W, IPA1, YJR157W, MPH3, OXP1, NNK1, GPM1, CTK1, PGM1, DGR2, OAC1, CAB3, FBA1, GAP1, LAS1, YLL065W, HSP104, YLR001C, PDC1, OSW2, BUD28, YLR076C, GAL2, ICT1,
REA1, CCW12, YPS3, ACS2, TOS4, RPL37A, NMT1, CCC1, BUR2, THI7, MAP1, SYM1, YLR280C, MET17, DIC1, DCK1, MRPL4, SIR3, PDP3, YLR465C, PHO84, ALO1, OGG1, PSP2, SEC59,
MSN2, CTF13, ATP25, ASI1, EPO1, SIP5, SGS1, GYL1, SKY1, TAF7, GTO3, YMR262W, YMR306C-A, YMR320W, YNL296W, CAF120, NAR1, PSY2, FMP41, DMA2, APP1, FAP1, ARK1, YNL017C, ATO2,
URK1, HUB1, DBP6, MVD1, YNR066C, HXT17, YOL166C, IMA2, RRI2, WSC3, PRS5, LDS2, YOL046C, OPI10, YAP7, YOL024W, YOL014W, YOR029W, VAM10, YOR072W, WHI5, CMR2, RKI1, RPS7A, RGA1,
SFL1, SEY1, YRM1, SYC1, THI72, YOR203W, PTP2, TPO4, NOP58, TEA1, YOR342C, NDD1, YOR379C, FRE3, SAM3, VIK1, YPL247C, CIN2, RVB2, FAS2, YPL205C, APL5, YPL182C, YPL162C, KIP2,
YPL136W, EEB1, RPS6A, SEN54, MUK1, LSP1, REC8, CMR3, SRO7, ARP7, YPR039W, THP3, ATG11, YPR071W, YPR089W, ISR1, RRG8, YPR136C, GPH1, OPT2, GDH3, BDH2, CNE1, PEX22, GEM1,
BOL3, PTA1, ERV46, CDC19, GIP4, FRT2, DRS2, FUN26, CCR4, FUN30, NTG1, SYN8, DEP1, SPO7, SSA1, YAL004W, VPS8, NUP60, RFA1, BUD14, PAU7, KTD1, YAR030C, MST28, YAT1,
YAR047C, YAR060C, YAR062W, YAR064W, YAR069C, IMD1, PKC1, YBL100C, ATP1, BNA4, YBL096C, YBL083C, YBL081W, YBL073W, KTI11, YBL070C, AST1, YBL065W, YBL055C, TOD6, YBL053W, MOH1, RRT1, YBL044W, PET9,
RRN10, POP8, FUS3, ACH1, SCT1, HTA2, NTH2, COQ1, GPI18, RCR1, CPP1, GAL1, CHS3, YBR027C, RKM3, RPL4A, CSG2, CHS2, QDR3, TCM62, TSC3, CNM1, YBR064W, ECM2, TIP1,
BAP2, TAT1, PFF1, ECM8, RPG1, SEC18, TEC1, AAC3, APQ13, ARG2, YJL032W, YAR009C, YCL020W, YCL022C

Microarray analysis - WT vs TF Deletion (indirect evidence; Vizoso-Vázquez 2012, PMID 22189861). Strain BY4741. Condition: Grown in SC medium with defined amino acid supplements and 2% glucose at 30 °C, in Erlenmeyer flasks filled to 40% volume and shaken at 250 rpm. Transcription factor gene deletion. Genes positively regulated (449):
YBR089W, YBR096W, YSA1, YBR113W, TKL2, ATG14, YSY6, UBS1, YBR178W, PDB1, MCX1, ROT2, OM14, THI2, MRPL37, EFM2, APE3, CTP1, APA1, EMC1, PDI1, KCC4, LEU2, CDC10, DFP3,
MAK32, MATALPHA2, YCR043C, YCR049C, BUD31, ATG15, YCR085W, YDL163W, HNT1, GET3, YDL085C-A, MDH3, YET3, RAD59, PBP4, MAF1, MIX14, AIM7, FMP16, SSS1, YDR094W, MRX16, VPS61, RUB1, YDR157W,
HMO1, UBC1, CBS2, CPP2, YDR239C, MET32, HSP78, DIN7, SSD1, MHR1, CFT1, GPI11, MCM21, MSN5, YDR355C, SEM1, CTS2, PHO92, URH1, STE14, YDR442W, ADA2, UTP6, RPL27B, SNF1,
SLD5, GRX2, API2, QCR7, PAD1, RMD6, DLD3, DSF1, RML2, PAU2, GTA1, RIP1, EAF5, RPN3, MXR1, SPO73, CAJ1, RSM18, PCL6, VHR2, SER3, YER084W, LDM1, AIM10, PUP3,
AST2, SSA4, FLO8, SWI4, YER121W, YCK3, PMD1, YER137C, SPI1, BRR2, THI5, DAK2, ZNF1, SWP82, HAC1, CAK1, GNA1, YFL012W, AUA1, DEG1, CMK1, KGD4, HXK1, YFR054C, PAU11,
VEL1, BRR6, YGL239C, CSE1, ADE57, YGL230C, EDC1, YGL193C, STR3, TOS3, SAE2, SPO74, RSM23, CWC23, VPS73, TOS8, MRH4, DUO1, OCH1, KAP122, PDR1, PMC1, STF2, THG1, TAM41,
YGR051C, MUP1, YGR064W, UPF3, PRP38, CTT1, VAS1, ESP1, VOA1, CLB1, CLD1, NUP57, YGR122W, YGR130C, PHB1, CAF130, THI4, CLC1, ADE3, HSV2, AMA1, YGR242W, SOL4, MTM1, RAD2,
YGR273C, MAL11, YGR290W, YGR291C, YHL041W, RIM4, YHL005C, VPS29, PUT2, DOG2, COX6, CUP1-1, CPR2, OSH3, PTC7, AHT1, YHS7, SPS100, YHR140W, SVP26, KGD1, SER33, FIS1, YIL032C, SNL1,
URM1, MET28, HYR1, YIR042C, NCE101, UBP12, ERG20, PIR5, RPB4, PRM10, YJL107C, YJL028W, PET130, BBC1, LSM8, BNA1, YJR037W, VPS55, CDC8, YAE1, RSM26, RSF2, MET5, UBA1, STE6,
COY1, MCD4, BUD2, CUE2, YKL053W, ELM1, MET14, PAP1, MEH1, IRS4, DBP7, HFL1, LAS1, OAF3, PTR2, UBP11, YLL032C, HSP104, POM33, SPA2, LMO1, YEH2, IZH3, BUD28, YLR076C,
SMC4, GAA1, SUL2, HRT3, ERG27, REX3, TML25, SRN2, TIS11, DPH6, PEP3, GID11, SHH4, YLR171W, IDP2, TFS1, COQ9, PNP1, CRR1, FRE1, TOP3, GSY2, NEJ1, SEC22, DCS1,
PIG1, GUF1, ATP14, YLR297W, YLR302C, STT4, BUD8, MDM30, ARC18, SMC6, ATP10, DCK1, ECM30, RIF2, PAU4, MSC1, COQ5, TSL1, YML096W, BET5, TCB3, SUR7, NSE5, YML018C, MRPL39,
GLO1, CLU1, SEC59, MIH1, MSN2, AAC1, ABF2, YMR099C, YPK2, EPO1, STO1, RIM11, ALD3, PAI3, SPT21, YMR187C, TRS130, FAA4, HOR7, URA10, UBP15, YMR316C-B, FET4, PEX6, YNL276C,
GOR1, ATX1, ADE12, YNL195C, KAR1, SWT21, RIA1, YGP1, LSM7, TEP1, MRP35, TOM70, TOP2, MLF3, RPL9B, PBI2, PYP1, LST8, RPC34, YNR005C, NRM1, ARC35, PUL3, YNR068C, AAD15,
YOL160W, HXT11, PFK27, YOL107W, NDJ1, TPT1, IZH4, PKH2, MPD2, YOL085C, ATG19, YOL075C, DSC2, THP1, NUF2, GPM3, DDR2, RRT8, SIL1, LAG2, IFM1, PFA4, TIR4, HST3, YOR029W,
